superpathway of anaerobic energy metabolism (invertebrates)

19 reactions in ModelSEED biochemistry, ordered through shared intermediates.

1. (S)-malate:NAD+ oxidoreductase (decarboxylating) (rxn00159): NAD + L-Malate <=> NADH + CO2 + Pyruvate. EC 1.1.1.38, 1.1.1.39
2. ATP:pyruvate 2-O-phosphotransferase (rxn00148): ATP + Pyruvate <=> ADP + Phosphoenolpyruvate + H+. EC 2.7.1.40; dG'0 4.7 +/- 1.1 kcal/mol (openTECR)
3. GTP:oxaloacetate carboxy-lyase (adding GTP;phosphoenolpyruvate-forming) (rxn00305): Oxaloacetate + GTP <=> CO2 + GDP + Phosphoenolpyruvate. EC 4.1.1.32
4. ITP:oxaloacetate carboxy-lyase (adding ITP; phosphoenolpyruvate-forming) (rxn00519): Oxaloacetate + ITP <=> CO2 + Phosphoenolpyruvate + IDP. EC 4.1.1.32
5. L-Alanine:2-oxoglutarate aminotransferase (rxn00191): 2-Oxoglutarate + L-Alanine <=> Pyruvate + L-Glutamate. EC 2.6.1.2; dG'0 0.2 +/- 0.2 kcal/mol (openTECR)
6. pyruvate:NAD+ 2-oxidoreductase (CoA-acetylating) (rxn00154): NAD + CoA + Pyruvate <=> NADH + CO2 + Acetyl-CoA. EC 1.2.1.-, 1.2.1.M10, 1.2.4.1, 1.8.1.4, 2.3.1.12
7. RXN-8807.c (rxn25164): Acetyl-CoA + Succinate <=> Acetate + Succinyl-CoA. EC 2.8.3.18; dG'0 -1.5 +/- 1.5 kcal/mol (dGPredictor)
8. Succinate:CoA ligase (ADP-forming) (rxn00285): ATP + CoA + Succinate <=> ADP + Phosphate + Succinyl-CoA. EC 6.2.1.5; dG'0 0.8 +/- 0.0 kcal/mol (openTECR)
9. RXN0-268.c (rxn09174): Succinate + Propionyl-CoA <=> Succinyl-CoA + Propionate. EC 2.8.3.-
10. (R)-Methylmalonyl-CoA CoA-carbonylmutase (rxn00602): L-methylmalonyl-CoA <=> Succinyl-CoA. EC 5.4.99.2; dG'0 -1.8 +/- 0.1 kcal/mol (openTECR)
11. (S)-malate:NAD+ oxidoreductase (rxn00248): NAD + L-Malate <=> NADH + Oxaloacetate + H+. EC 1.1.1.299, 1.1.1.37; dG'0 5.6 +/- 1.1 kcal/mol (openTECR)
12. L-Aspartate:2-oxoglutarate aminotransferase (rxn00260): 2-Oxoglutarate + L-Aspartate <=> L-Glutamate + Oxaloacetate. EC 2.6.1.1; dG'0 1.1 +/- 0.1 kcal/mol (openTECR)
13. alanine racemase (rxn00283): L-Alanine <=> D-Alanine. EC 5.1.1.1; dG'0 -0.0 +/- 0.1 kcal/mol (openTECR)
14. (S)-malate hydro-lyase (fumarate-forming) (rxn00799): L-Malate <=> H2O + Fumarate. EC 4.2.1.2; dG'0 0.9 +/- 0.1 kcal/mol (openTECR)
15. unnamed reaction (rxn41190): Fumarate + Rhodoquinols <=> Succinate + Rhodoquinones. EC 1.3.5.4
16. Propanoyl-CoA:carbon-dioxide ligase (ADP-forming) (rxn01355): ATP + Propionyl-CoA + H2CO3 <=> ADP + Phosphate + H+ + D-methylmalonyl-CoA. EC 6.4.1.3; dG'0 1.0 +/- 2.8 kcal/mol (openTECR)
17. Methylmalonyl-CoA epimerase (rxn01996): L-methylmalonyl-CoA <=> D-methylmalonyl-CoA. EC 5.1.99.1; dG'0 -0.0 +/- 0.0 kcal/mol (openTECR)
18. unnamed reaction (rxn47178): ADP + H+ => ATP + Pyruvate. dG'0 -293.0 +/- 1.5 kcal/mol (dGPredictor)
19. unnamed reaction (rxn47473): (nothing) => L-methylmalonyl-CoA

Classes: ; Generation of Precursor Metabolite and Energy

Contains: acetate formation from acetyl-CoA (succinate); anaerobic energy metabolism (invertebrates, cytosol); anaerobic energy metabolism (invertebrates, mitochondrial); L-alanine biosynthesis II; L-alanine degradation III; L-aspartate biosynthesis; L-aspartate degradation I; L-aspartate degradation II; L-malate degradation II; propanoyl CoA degradation I; pyruvate fermentation to acetate V